2-nitrotoluene
Rattus norvegicus, Comparative Toxicogenomics Database, MeSH C029955

2-nitrotoluene results in decreased expression of mRNA:
- Actg2, Actn1, Actn4, Arf4, Ccn3, Cdkn1a, Col1a2, Fas, Fat1, Fos, Fosl1, Fzd2, Gadd45a, Gnaq, Ilk, Itga8, Itgb1, Ppp1r12a, Rala, Tgfb2, Tgfb3 (PMID 16460773)

2-nitrotoluene results in increased expression of mRNA:
- Akt2, Bnip3l, Igf1, Igfbp2, Igfbp3, Igfbp6, Itgb2, Mapkapk2, Msln, Myc, Nras, Ppp2r2b, Prkcz, STAT1B, Tgfbr2, Wnt4 (PMID 16460773)

2-nitrotoluene affects the expression of mRNA:
- Gsk3b (PMID 16460773)
